MNXR160865: Phospholipase A2 (20:5(5Z,8Z,11Z,14Z,17Z)/16:1(9Z)) (phosphatidylcholine)

Reaction: 1-20:5(5Z,8Z,11Z,14Z,17Z)-2-lysophosphatidylcholine + (9Z)-hexadecenoate = Phosphatidylcholine(20:5(5Z,8Z,11Z,14Z,17Z)/16:1(9Z)) + H2O
Not balanced or not checked.

The same reaction in each source database:
- BiGG PLA2PC_EPA_HDE_c (Phospholipase A2 (20:5(5Z,8Z,11Z,14Z,17Z)/16:1(9Z)) (phosphatidylcholine)): H+ + Hexadecenoate (n-C16:1) + 1-20:5(5Z,8Z,11Z,14Z,17Z)-2-lysophosphatidylcholine = H2O H2O + Phosphatidylcholine(20:5(5Z,8Z,11Z,14Z,17Z)/16:1(9Z))
